Pathway figure: Interactions between PRRs and TME
Paper: Targeting pattern recognition receptors for cancer therapy: Mechanisms and strategies. Dengjie Ouyang, et al. Acta Pharm Sin B. 2025 Nov;15(11). PMC12648050, F1
Automatic matches of the figure's words to Homo sapiens gene names (unchecked): CGAS, IRF3, NLRP3

Caption: Interactions between PRRs and TME. A varied array of PRRs identifies DAMPs, PAMPs, or TAAs, triggering the activation of innate immune cells in the TME. Tumor cells can also manifest these sensors. Various PRRs, such as cGAS/STING, RIG-I, and TLRs, facilitate the transcription of proinflammatory genes through IRF-3 and NF-κB. Such mechanisms lead to the generation of Type I IFN, cytokines, and chemokines, bolstering a cytotoxic antitumor reaction facilitated by effector T cells and NK cells. Besides facilitating pyroptosis, the NLRP3 inflammasome induces a proinflammatory reaction via IL-1β and IL-18 pathways. PRRs, pattern recognition receptors; DAMPs, molecular patterns linked to damage; PAMPs, pathogen-related molecular patterns; TAAs, tumor-related antigens; TME, tumor microenvironment; cGAS/STING, cyclic GMP-AMP (cGAMP) synthase/stimulator of IFN gene; RIG-I, retinoic acid-inducible gene 1; TLRs, toll-like receptor; IRF-3, interferon regulatory factor 3; NF-κB, nuclear factor-κB; IFN, interferon
